Equation: N(6),N(6),N(6)-trimethyl-L-lysine + 2-oxoglutarate + O2 = (3S)-3-hydroxy-N(6),N(6),N(6)-trimethyl-L-lysine + succinate + CO2
Left side:
- N(6),N(6),N(6)-trimethyl-L-lysine [N6,N6,N6-trimethyl-L-lysine zwitterion]: CHEBI:58100; formula C9H21N2O2, charge 1; SMILES C[N+](C)(C)CCCC[C@H]([NH3+])C(=O)[O-]
- 2-oxoglutarate [2-oxoglutarate(2−)]: CHEBI:16810; formula C5H4O5, charge -2; SMILES O=C([O-])CCC(=O)C(=O)[O-]
- O2 [dioxygen]: CHEBI:15379; formula O2, charge 0; SMILES O=O
Right side:
- (3S)-3-hydroxy-N(6),N(6),N(6)-trimethyl-L-lysine [(3S)-3-hydroxy-N6,N6,N6-trimethyl-L-lysine(1+)]: CHEBI:141499; formula C9H21N2O3, charge 1; SMILES C[N+](C)(C)CCC[C@H](O)[C@H]([NH3+])C(=O)[O-]
- succinate [succinate(2−)]: CHEBI:30031; formula C4H4O4, charge -2; SMILES O=C([O-])CCC(=O)[O-]
- CO2 [carbon dioxide]: CHEBI:16526; formula CO2, charge 0; SMILES O=C=O
Reaction SMILES (left to right): C[N+](C)(C)CCCC[C@H]([NH3+])C(=O)[O-].O=C([O-])CCC(=O)C(=O)[O-].O=O>>C[N+](C)(C)CCC[C@H](O)[C@H]([NH3+])C(=O)[O-].O=C([O-])CCC(=O)[O-].O=C=O
Status: approved, chemically balanced.

Enzymes curated in Swiss-Prot (7 proteins, 7 organisms):
- Homo sapiens (Human): TMLHE (Q9NVH6; experimental; PMID:27965989, PMID:28045275)
- Neurospora crassa (strain ATCC 24698 / 74-OR23-1A / CBS 708.71 / DSM 1257 / FGSC 987): cbs-1 (Q96UB1; experimental; PMID:12023072)
- Rattus norvegicus (Rat): Tmlhe (Q91ZW6; experimental; PMID:11431483)
- Bos taurus (Bovine): TMLHE (Q0VC74; by similarity)
- Gallus gallus (Chicken): TMLHE (Q5F4B3; by similarity)
- Meyerozyma guilliermondii (strain ATCC 6260 / CBS 566 / DSM 6381 / JCM 1539 / NBRC 10279 / NRRL Y-324) (Yeast) (Candida guilliermondii): PGUG_00921 (A5DCB6; by similarity)
- Mus musculus (Mouse): Tmlhe (Q91ZE0; by similarity)

Literature: PMID:11802770, PMID:27965989, PMID:28045275, PMID:11431483, PMID:627563, PMID:27730239

Enzyme classification: EC 1.14.11.8, trimethyllysine dioxygenase
Gene Ontology function: GO:0050353 trimethyllysine dioxygenase activity
Cross-references: Reactome R-HSA-71241.7; MetaCyc TRIMETHYLLYSINE-DIOXYGENASE-RXN; KEGG R03451
Rhea entry RHEA:14181.
